Curated chemical-gene interactions, Comparative Toxicogenomics Database
Organism: Mus musculus

Interactions in context:
- [the compound binds to and results in decreased activity of OPRM1 protein] which results in decreased susceptibility to Morphine (PMID 17996026)

Compound: phenylalanyl-cyclo(cysteinyltyrosyl-tryptophyl-ornithyl-threonyl-penicillamine)threoninamide (MeSH C049352)
